Organism: Homo sapiens

Regulation collected from pathway and interaction resources:
1. AR (Androgen receptor) regulates transcription of [this gene product] [HTRIdb; PMID 20610535]
2. FOXP3 (Forkhead box protein P3) regulates transcription of [this gene product] [HTRIdb; PMID 20554955]
3. hsa-miR-29b targets the mRNA of [this gene product] [miRTarBase; PMID 36936522]
4. Binding partners, no direction known: STK24 [HINT, IntAct, SPIKE; PMID 17353931, 18782753, 24366813, 32707033, 35271311]; STK3 [HINT, IntAct; PMID 24255178, 29063833, 32707033, 25416956]; STK4 [HINT, IntAct, Lit-BM-17; PMID 23386615, 24255178, 24366813, 35271311]

Intercellular roles and location: intracellular, plasma membrane, transmembrane, transmembrane predicted

Target: SLMAP
Identifier: Q14BN4
Protein name: Sarcolemmal membrane-associated protein